BO-1051
Homo sapiens, Comparative Toxicogenomics Database, MeSH C557045

BO-1051 results in increased expression of protein modified form:
- ATM, CHEK2, H2AX, MAP1LC3B, MTOR, RAD17 (PMID 21184746)

BO-1051 results in increased cleavage of protein:
- CASP3, CASP7 (PMID 21184746)

BO-1051 results in decreased expression of protein:
- SQSTM1 (PMID 21184746)

Interactions in context:
- ATM protein promotes the reaction [BO-1051 results in increased cleavage of CASP3 protein] (PMID 21184746)
- ATM protein promotes the reaction [BO-1051 results in increased cleavage of CASP7 protein] (PMID 21184746)
- ATM protein promotes the reaction [BO-1051 results in increased expression of CHEK2 protein modified form] (PMID 21184746)
- ATM protein promotes the reaction [BO-1051 results in increased expression of MTOR protein modified form] (PMID 21184746)
- BECN1 protein inhibits the reaction [BO-1051 results in increased cleavage of CASP7 protein] (PMID 21184746)
- pepstatin promotes the reaction [BO-1051 results in increased expression of MAP1LC3B protein modified form] (PMID 21184746)
